Enzyme: procollagen galactosyltransferase
EC 2.4.1.50
Class: Transferases > Glycosyltransferases > Hexosyltransferases
Systematic name: UDP-alpha-D-galactose:[procollagen]-(5R)-5-hydroxy-L-lysine 5-beta-D-galactosyltransferase (configuration-inverting)
Also called: hydroxylysine galactosyltransferase; collagen galactosyltransferase; collagen hydroxylysyl galactosyltransferase; UDP galactose-collagen galactosyltransferase; uridine diphosphogalactose-collagen galactosyltransferase; UDPgalactose:5-hydroxylysine-collagen galactosyltransferase; UDP-galactose:procollagen-5-hydroxy-L-lysine D-galactosyltransferase; UDP-alpha-D-galactose:procollagen-5-hydroxy-L-lysine D-galactosyltransferase

Reaction:
- UDP-alpha-D-galactose + [procollagen]-(5R)-5-hydroxy-L-lysine = UDP + [procollagen]-(5R)-5-O-(beta-D-galactosyl)-5-hydroxy-L-lysine

Reactions in KEGG:
- UDP-alpha-D-galactose + Procollagen 5-hydroxy-L-lysine <=> UDP + 5-(D-Galactosyloxy)-L-lysine-procollagen (R03380)

Substrates:
- UDP-alpha-D-galactose; [procollagen]-(5R)-5-hydroxy-L-lysine

Products:
- UDP; [procollagen]-(5R)-5-O-(beta-D-galactosyl)-5-hydroxy-L-lysine

Pathways:
- Lysine degradation (map00310)
- Other types of O-glycan biosynthesis (map00514)
- Metabolic pathways (map01100)

Comment:
- Involved in the synthesis of carbohydrate units in the complement system (cf. EC 2.4.1.66 procollagen glucosyltransferase).

Orthologs:
- lysyl hydroxylase/galactosyltransferase/glucosyltransferase (PLOD3, K13646): human PLOD3
- collagen beta-1,O-galactosyltransferase (GLT25D, K11703): human COLGALT2, COLGALT1

History:
- EC 2.4.1.50 created 1972, modified 1983

References:
- Bosmann HB and Eylar EH. Glycoprotein biosynthesis: the biosynthesis of the hydroxylysine-galactose linkage in collagen. Biochem Biophys Res Commun 33:340-6 (1968) PMID:5722225
- Kivirikko KI and Myllyla R. In: Hall DA, Jackson DS (eds). International Review of Connective Tissue Research. Vol. 8. New York: Academic Press; 1979. p. 23.
- Schegg B et al. Core glycosylation of collagen is initiated by two beta(1-O)galactosyltransferases. Mol Cell Biol 29:943-52 (2009) PMID:19075007
